Chorismate biosynthesis in Shewanella baltica (strain OS195)

Class: Metabolic intermediate biosynthesis

Sub-pathway: chorismate from D-erythrose 4-phosphate and phosphoenolpyruvate
Step 2 of 7: 3-dehydroquinate synthase, gene aroB (Sbal195_4201), UniProt A9L694, EC 4.2.3.4
  7-phospho-2-dehydro-3-deoxy-D-arabino-heptonate = 3-dehydroquinate + phosphate [RHEA:21968]
  Cofactors: Co(2+), Zn(2+), NAD(+)
  Location: Cytoplasm
  Evidence for the pathway: by sequence model
Step 3 of 7: 3-dehydroquinate dehydratase, gene aroQ (Sbal195_3980), UniProt A9L4M4, EC 4.2.1.10
  3-dehydroquinate = 3-dehydroshikimate + H2O [RHEA:21096]
  Function: Catalyzes a trans-dehydration via an enolate intermediate.
  Evidence for the pathway: by sequence model
Step 4 of 7: Shikimate dehydrogenase (NADP(+)), gene aroE (Sbal195_0039), UniProt A9KUB0, EC 1.1.1.25
  shikimate + NADP(+) = 3-dehydroshikimate + NADPH + H(+) [RHEA:17737]
  Evidence for the pathway: by sequence model
Step 5 of 7: Shikimate kinase, gene aroK (Sbal195_4202), UniProt A9L695, EC 2.7.1.71
  shikimate + ATP = 3-phosphoshikimate + ADP + H(+) [RHEA:13121]
  Cofactors: Mg(2+)
  Location: Cytoplasm
  Evidence for the pathway: by sequence model
Step 6 of 7: 3-phosphoshikimate 1-carboxyvinyltransferase, gene aroA (Sbal195_2398), UniProt A9L2X7, EC 2.5.1.19
  3-phosphoshikimate + phosphoenolpyruvate => 5-O-(1-carboxyvinyl)-3-phosphoshikimate + phosphate [RHEA:21256]
  Location: Cytoplasm
  Evidence for the pathway: by sequence model
Step 7 of 7: Chorismate synthase, gene aroC (Sbal195_2846), UniProt A9KTV7, EC 4.2.3.5
  5-O-(1-carboxyvinyl)-3-phosphoshikimate = chorismate + phosphate [RHEA:21020]
  Cofactors: FMNH2
  Evidence for the pathway: by sequence model
